GM2A activation of HEXA and HEXB
KEGG network element N01713, Homo sapiens
Type: Reference

Definition:
GM2A -> (HEXA,HEXB)

Steps:
1) GM2A activates (HEXA,HEXB).

Genes:
  GM2A; ganglioside GM2 activator (GeneID 2760)
  HEXA; hexosaminidase subunit alpha (GeneID 3073)
  HEXB; hexosaminidase subunit beta (GeneID 3074)

Network maps:
  Sphingolipid degradation (nt06014)
  Lysosome (nt06551)
